ADCY7 (adenylate cyclase 7)
Signalling relations curated in SPIKE. Organism: Homo sapiens.

- Member of: ADCY (family); Adenylate cyclase [plasma membrane] (family)
- Upstream: PRKCE activates (+) ADCY7 [Larivi?re 2007, PMID 17185372]
- Upstream: PRKCD activates (+) ADCY7 [Larivi?re 2007, PMID 17185372]
- Downstream: ADCY7 activates (+) cAMP [Larivi?re 2007, PMID 17185372]